Mitogen-activated protein kinase kinase kinase 1 with phosphate (Protein kinase, Ask1, UniProt Q24458)

Organism: not recorded

Regulation:
Ras-related C3 botulinum toxin substrate 1 activates (+) Mitogen-activated protein kinase kinase kinase 1 with phosphate